# The Neurotransmitter:Sodium Symporter (NSS) Family (TC 2.A.22) (part 2 of 2)

Transporter Classification Database family. Class 2: Electrochemical Potential-driven Transporters; subclass 2.A: Porters (uniporters, symporters, antiporters). Superfamily: APC Superfamily. 58 transport systems.

2.A.22.2.11  Sodium-dependent proline transporter (Solute carrier family 6 member 7)
Example: SLC6A7 of Homo sapiens [Animals]
Substrates: sodium(1+), proline
Protein: SLC6A7 (Q99884) - Sodium-dependent proline transporter - Homo sapiens (Human) - 12 TMS - Membrane / Multi-pass membrane protein
PMIDs: 7651355, 15372022, 15489334
Pfam: PF00209

2.A.22.2.12  Sodium- and chloride-dependent glycine transporter 1 (GlyT-1; GlyT1) (Solute carrier family 6 member 9). The stoichometry seems to be 2:1:1 for Na+:Cl-;glycine (Le Guellec et al. 2022). Inhibitors have been identified and patented (Cioffi 2018). Mutations in the gene encoding GlyT1 are associated with GlyT1 encephalopathy (OMIM #601019), a disease causing severe postnatal respiratory deficiency, muscular hypotonia and arthrogryposis, and result in severe impairment of transporter function (Hauf et al. 2020). .
Example: SLC6A9 of Homo sapiens [Animals]
Substrates: chloride, sodium(1+), glycine
Protein: SLC6A9 (P48067) - Sodium- and chloride-dependent glycine transporter 1 - Homo sapiens (Human) - 12 TMS - Membrane / Multi-pass membrane protein
PMIDs: 8183239, 16710414
Pfam: PF00209

2.A.22.2.13  Sodium-dependent nutrient amino acid transporter 1 (DmNAAT1)
Example: NAAT1 of Drosophila melanogaster [Animals]
Substrates: sodium(1+), alpha-amino acid
Protein: NAAT1 (Q9W4C5) - Sodium-dependent nutrient amino acid transporter 1 - Drosophila melanogaster (Fruit fly) - 12 TMS - Membrane / Multi-pass membrane protein
PMIDs: 18718864, 10731132, 12537572, 12537569, 17893096
Pfam: PF00209

2.A.22.3.1  Betaine/GABA:Na+ symporter, BGT1. (Substrates include: betaine, GABA, diaminobutyrate, β-alanine, proline, quinidine, dimethylglycine, glycine, and sarcosine with decreasing affinity in that order). Selective inhibitors have been identified (Kragholm et al. 2013).
Example: SLC6A12 of Homo sapiens [Animals]
Substrates: sodium(1+), glycine betaine, 2,4-diaminobutyric acid, gamma-aminobutyric acid, sarcosine, N,N-dimethylglycine, glycine, proline, quinidine
Protein: SLC6A12 (P48065) - Sodium- and chloride-dependent betaine transporter - Homo sapiens (Human) - 11 TMS - Membrane / Multi-pass membrane protein
OMIM: 603080
PMIDs: 7589472, 7861179, 14702039, 16541075, 15489334
Pfam: PF00209

2.A.22.3.2  γ-Aminobutyric acid (GABA):Na+:Cl- symporter, GAT-1 (Stoichiometry, GABA:Na+ = 1:2 where both Na+ binding sites, Na1 and Na2, have been identified. Na2 but not Na1 can accommodate Li+ (Zhou et al., 2006)). Cai et al. 2005 have reported that N-glycosylation increases the stability, trafficking and GABA-uptake of GABA transporter 1. Glutamine 291 is essential for Cl- binding (Ben-Yona et al., 2011). Four human isoforms have been identified, GAT-1, GAT-2, GAT-3, and GAT-4, all about 70% identical to each other (Borden et al., 1992). GAT-2 transports γ-aminobutyric acid and β-alanine (Christiansen et al, 2007) It also concentratively takes up β-alanine and α-fluoro-β-alanine (Liu et al., 1999). GAT1 is capable of intracellular Na+-, Cl-- and GABA-induced outward currents (reverse GABA transport; GABA efflux) (Bertram et al., 2011). An acidic amino acid residue in transmembrane helix 10 conserved in the Neurotransmitter:Sodium:Symporters is essential for the formation of the extracellular gate of GAT-1 (Ben-Yona and Kanner, 2012). It is required for stringent gating and tight coupling of ion- and substrate-fluxes in the GABA transporter family (Dayan et al. 2017). GAT-1 is the target of the antiepileptic drug, tiagabine (Kardos et al. 2010). The monomeric protein has been purified fused to GFP (Hu et al. 2017). The methodology involving the reconstitution of GABA, glycine and glutamate transporters has been described (Danbolt et al. 2021). Neurodevelopmental phenotypes have been associated with pathogenic variants of SLC6A1 (Kahen et al. 2021). 4-Phenylbutyrate restores GABA uptake and reduced seizures in SLC6A1 patient variants (Nwosu et al. 2022). The cryo-EM structure of full-length, wild-type human GAT1 in complex with its clinically used inhibitor, tiagabine, has appeared (Motiwala et al. 2022). Inhibition of GAT1 prolongs the GABAergic signaling at the synapse and is a strategy to treat certain forms of epilepsy. Nayak et al. 2023 presented the cryoEM structure of Rattus norvegicus GABA transporter 1 (rGAT1) at a resolution of 3.1 Å. The structure revealed rGAT1 in a cytosol-facing conformation, with a linear density in the primary binding site that accommodates a molecule of GABA, a displaced ion density proximal to Na site 1 and a bound chloride ion. A unique insertion in TM10 aids the formation of a compact, closed extracellular gate (Nayak et al. 2023). The molecular basis for substrate recognition and transport by human GABA transporter GAT1 has been determined (Zhu et al. 2023). These investigators reported four cryogenicEM structures of human GAT1 at resolutions of 2.2–3.2 Å. GAT1 in substrate-free form or in complex with the antiepileptic drug tiagabine exhibits an inward-open conformation. In the presence of GABA or nipecotic acid, inward-occluded structures are captured. The GABA-bound structure reveals an interaction network bridged by hydrogen bonds and ion coordination for GABA recognition. The substrate-free structure unwinds the last helical turn of transmembrane helix TM1a to release sodium ions and substrate (Zhu et al. 2023) who have identified associations between the 3D structure and variant pathogenicity, variant functions, and phenotypes in SLC6A1-related disorders. Conformational transitions are controlled by the conserved GX9P motif in the fifth transmembrane domain of neurotransmitter sodium symporters (Zhang et al. 2025).
Example: SLC6A1 of Homo sapiens [Animals]
Substrates: gamma-aminobutyric acid
Protein: SLC6A1 (P30531) - Sodium- and chloride-dependent GABA transporter 1 - Homo sapiens (Human) - 12 TMS - Cell membrane / Multi-pass membrane protein
OMIM: 137165
PMIDs: 2387399, 16641997, 15489334
Pfam: PF00209

2.A.22.3.3  The taurine:Na+ symporter, TauT or SLC6A6, (also transports β-alanine and γ-aminobutyric acid (GABA) (Tomi et al., 2008; Anderson et al., 2009). Regulation of the cellular content of taurine in mammalian cells has been reviewed (Lambert 2004). Biallelic mutation of the TauT-encoding gene is linked to early retinal degeneration (Preising et al. 2019). Oral taurine administration of retinal degeneration and cardiomyopathy reverses the phenotype (Ansar et al. 2019). Overexpression of SLC6A6 suppresses neointimal formation by inhibiting vascular smooth muscle cell proliferation and migration via Wnt/beta-catenin signaling (Rong et al. 2023).
Example: SLC6A6 of Homo sapiens [Animals]
Substrates: sodium(1+), beta-alanine, gamma-aminobutyric acid, taurine
Protein: SLC6A6 (P31641) - Sodium- and chloride-dependent taurine transporter - Homo sapiens (Human) - 12 TMS - Membrane / Multi-pass membrane protein
OMIM: 186854
PMIDs: 8382624, 8010975, 8654117, 19349973
Pfam: PF00209

2.A.22.3.4  Creatine:Na+ symporter
Example: Creatine transporter of Oryctolagus cuniculus [Animals]
Substrates: sodium(1+), creatine
Protein: SLC6A8 (P31661) - Sodium- and chloride-dependent creatine transporter 1 - Oryctolagus cuniculus (Rabbit) - 12 TMS - Membrane / Multi-pass membrane protein
PMIDs: 8473283
Pfam: PF00209

2.A.22.3.5  Renal apical membrane creatine:Na2+:Cl- symporter (CRT) (Garcia-Delgado et al., 2007)
Example: CRT of Rattus norvegicus (P28570) [Animals]
Substrates: chloride, sodium(1+), creatine
Protein: Slc6a8 (P28570) - Sodium- and chloride-dependent creatine transporter 1 - Rattus norvegicus (Rat) - 12 TMS - Membrane / Multi-pass membrane protein
PMIDs: 1633856
Pfam: PF00209

2.A.22.3.6  γ-aminobutyric acid (GABA):Na+:Cl- symporter GAT-1 (stoichiometry = 1:2:1) (Jiang et al., 2005)
Example: GAT-1 of Caenorhabditis elegans (AAT02634) [Animals]
Substrates: chloride, sodium(1+), indole-3-butyric acid
Protein: Q5J2D5 - GABA transporter protein - Caenorhabditis elegans - 12 TMS - Cell membrane / Multi-pass membrane protein
PMIDs: 15542610, 17761667, 9851916
Pfam: PF00209

2.A.22.3.7  The GABA transporter, GAT4 (single mutations render this transporter C1- independent) (Zomot et al., 2007)
Example: GABA transporter GAT4 of Mus musculus (Q8BWA7) [Animals]
Substrates: indole-3-butyric acid
Protein: Slc6a11 (Q8BWA7) - Sodium- and chloride-dependent GABA transporter 3 - Mus musculus (Mouse) - 12 TMS - Cell membrane / Multi-pass membrane protein
PMIDs: 16141072, 12040188
Pfam: PF00209

2.A.22.3.8  Mouse GABA, β-alanine, fluoro-β-alanine and taurine transporter-3 (GAT3) (Liu et al. 1999). Orthologous to rat and human GAT2; 72% identical to GAT4 (2.A.22.3.7) (takes up GABA with high affinity into presynaptic terminals). Also takes up the carnitine precursor, gamma-butyrobetaine (Nakanishi et al., 2011).
Example: GAT3 of Mus musculus (P31649) [Animals]
Substrates: 4-(trimethylammonio)butanoate, beta-alanine, taurine, indole-3-butyric acid
Protein: Slc6a13 (P31649) - Sodium- and chloride-dependent GABA transporter 2 - Mus musculus (Mouse) - 11 TMS - Membrane / Multi-pass membrane protein
PMIDs: 8420981, 15489334, 17242355
Pfam: PF00209

2.A.22.3.9  Sodium- and chloride-dependent GABA transporter 3 (GAT-3) (Solute carrier family 6 member 11). Expression of GAT-3 was selectively decreased within the amygdala of alcohol-choosing rats, and a knockdown of this transcript reversed choice preference of rats that originally chose a sweet solution over alcohol. GAT-3 expression was selectively decreased in the central amygdala of alcohol-dependent people as well. Thus, impaired GABA clearance within the amygdala contributes to alcohol addiction (Augier et al. 2018).
Example: SLC6A11 of Homo sapiens [Animals]
Substrates: chloride, sodium(1+), indole-3-butyric acid
Protein: SLC6A11 (P48066) - Sodium- and chloride-dependent GABA transporter 3 - Homo sapiens (Human) - 12 TMS - Membrane / Multi-pass membrane protein
PMIDs: 7874447, 14702039
Pfam: PF00209

2.A.22.3.10  Sodium- and chloride-dependent GABA transporter 2 (GAT-2) (Solute carrier family 6 member 13). A deficiency of GAT-2 influences the metabolomics profile of Th1 cells, which provides insight into T cell responses to GAT-2 deficiency in mice (Ding et al. 2021).
Example: SLC6A13 of Homo sapiens [Animals]
Substrates: chloride, sodium(1+), gamma-aminobutyric acid
Protein: SLC6A13 (Q9NSD5) - Sodium- and chloride-dependent GABA transporter 2 - Homo sapiens (Human) - 11 TMS - Membrane / Multi-pass membrane protein
PMIDs: 11824941, 17502375, 14702039, 16541075, 15489334
Pfam: PF00209

2.A.22.3.11  Sodium- and chloride-dependent creatine transporter 1 (CT1, hCRT1 or CreaT) (Creatine transporter 1) (Solute carrier family 6 member 8, SLC6A8). The bovine ortholog of the same size, a glycoprotein of about 210 - 230 Da, has been purified to near homogeneity (West et al. 2005). Cooperative binding of substrate and ions drives forward cycling of the human CT-1. Creatine deficiency disorders have been reviewed (PMID 20301745). Transport of creatine metabolic precursors have also been discussed (Jomura et al. 2022), and the use of SLC6A8 for theraputic purposes has been considered (Kurth et al. 2021). The CreaT2 gene is expressed exclusively in the testes, but CreaT1 is expressed in a variety of tissues (Snow and Murphy 2001). CT1 is present in mouse kidney, skeletal muscle and brown adiose tissue, but not in the pancreas, and levels are suject to organ-specific regulation (Lygate et al. 2022). Variants in GAMT, GATM and SLC6A8 for cerebral creatine deficiency syndromes have been identified (Goldstein et al. 2024). [18F]FDG-PET and [18F]MPPF-PET are brain biomarkers for the creatine transporter Slc6a8 loss of function mutation (Day et al. 2025). Substrate uptake and inhibition have been examined (Yuan et al. 2025). SLC6A8 encodes the only known creatine transporter in humans (CRT1); pathogenic variants result in a neurophenotype that includes intellectual disability, seizures, and autistic-like behaviors (Diep and Lipshutz 2025).
Example: SLC6A8 of Homo sapiens [Animals]
Substrates: chloride, sodium(1+), creatine
Protein: SLC6A8 (P48029) - Sodium- and chloride-dependent creatine transporter 1 - Homo sapiens (Human) - 12 TMS - Membrane / Multi-pass membrane protein
PMIDs: 7953292, 7945388, 8661155, 7622069, 18515020, 15772651, 15489334, 18691976, 11898126, 12210795, 15154114, 17101918
Pfam: PF00209

2.A.22.3.12  Sodium- and chloride-dependent GABA transporter, Ine (Protein inebriated) (Protein receptor oscillation A)
Example: Ine of Drosophila melanogaster [Animals]
Substrates: chloride, sodium(1+), gamma-aminobutyric acid
Protein: ine (Q9VR07) - Sodium- and chloride-dependent GABA transporter ine - Drosophila melanogaster (Fruit fly) - 12 TMS - Membrane / Multi-pass membrane protein
PMIDs: 1334137, 10876650, 8917579, 10731132, 12537572, 12537569, 11517334, 11861562, 11880499, 17893096
Pfam: PF00209

2.A.22.4.1  High affinity tryptophan:Na+ symporter, TnaT, of 501 aas and 12 TMSs (Androutsellis-Theotokis et al., 2003). The Km for Tryptophan is 145 nM; tryptamine and serotonin weakly inhibited with Ki values of 200 and 440 μM, respectively. An evolutionarily conserved role of adjacent transmembrane segments 7 and 8 has been proposed (Kniazeff et al. 2005).
Example: TnaT of Symbiobacterium thermophilum [Bacteria]
Substrates: sodium(1+), tryptophan
Protein: O50649 - TnaT - Symbiobacterium thermophilum - 12 TMS - Membrane / Multi-pass membrane protein
PMIDs: 1339259, 15383646
Pfam: PF00209

2.A.22.4.2  The amino acid (leucine):2 Na+ symporter, LeuTAa (Yamashita et al., 2005). LeuT possesses two ion binding sites, NA1 and NA2, both highly specific for Na+ but with differing mechanisms of binding (Noskov and Roux, 2008). X-ray structures have been determined for LeuT in substrate-free outward-open and apo inward-open states (Krishnamurthy and Gouaux, 2012). Extracytoplasmic substrate binding at an allosteric site controls activity (Zhao et al. 2011). It has been proposed that the 5 TMS repeat derived from a DedA domain (9.B.27; Khafizov et al. 2010). Mechanistic aspect of Na+ binding have been studied (Perez and Ziegler 2013). Structural studies of mutant LeuT proteins suggest how antidepressants bind to biogenic amine transporters (Wang et al. 2013). The detailed mechanism was studied by Zhao and Noskov, 2013. Uptake involves movement of the substrate amino acid from the outward facing binding site, S1, to the inward facing binding site, S2, coupled with confrmational changes in the protein (Cheng and Bahar 2013). The complete substrate translocation pathway has been proposed (Cheng and Bahar 2014). The inward facing conformation of LeuT has been solved (Grouleff et al. 2015). Substrate-induced unlocking of the inner gate may determine the catalytic efficiency of the transporter (Billesbølle et al. 2015). Of the two Na+ binding sites, occupation of Na2 stabilizes outward-facing conformations presumably through a direct interaction between Na+ and transmembrane helices 1 and 8 whereas Na+ binding at Na1 influences conformational change through a network of intermediary interactions (Tavoulari et al. 2015). TMS1A movements revealed a substantially different inward-open conformation in lipid bilayer from that inferred from the crystal structure, especiallly with respect to the inner vestibule (Sohail et al. 2016). Partial unwinding of transmembrane helices 1, 5, 6 and 7 drives LeuT from a substrate-bound, outward-facing occluded conformation toward an inward-facing open state (Merkle et al. 2018). A conserved tyrosine residue in the substrate binding site is required for substrate binding to convert LeuT to inward-open states by establishing an interaction between the two transporter domains (Zhang et al. 2018). The X-ray structure of LeuT in an inward-facing occluded conformation has revealed the mechanism of substrate release (Gotfryd et al. 2020). This involves a major tilting of the cytoplasmic end of TMS5, which, together with release of the N-terminus (but without coupled movement of TM1) opens a wide cavity towards the second Na+ binding site. The X-ray structure of LeuT in an inward-facing occluded conformation has been solved, revealing the mechanism of substrate release (Gotfryd et al. 2020). In nine transporters having the LeuT fold, the bundle (first two TMSs of each 5 TMS repeat) rotates relative to the hash (third and fourth TMSs). Motions of the arms (fifth TMS) to close or open the intracellular and outer vestibules are common, as is a TMS1a swing, with notable variations in the opening-closing motions of the outer vestibule. These analyses suggest that LeuT-fold transporters layer distinct motions on a common bundle-hash rock (Licht et al. 2024). Thus, conformational movements in LeuT-fold transporters rock (Licht et al. 2024)!
Example: LeuTAa of Aquifex aeolicus (2A65_A) [Bacteria]
Substrates: sodium(1+), L-leucine
Protein: O67854 - LeuTAa - Aquifex aeolicus - 12 TMS - Membrane / Multi-pass membrane protein
Structures: 2A65, 2Q6H, 2Q72, 2QB4, 2QEI, 2QJU, 3F3A, 3F3C, 3F3D, 3F3E, 3F48, 3F4I, 3F4J, 3GJC, 3GJD, 3GWU, 3GWV, 3GWW, 3MPN, 3MPQ, 3QS4, 3QS5, 3QS6, 3TT1, 3TT3, 3TU0, 3USG, 3USI, 3USJ, 3USK, 3USL, 3USM, 3USO, 3USP, 4FXZ, 4FY0, 4HMK, 4HOD, 4MM4, 4MM5, 4MM6, 4MM7, 4MM8, 4MM9, 4MMA, 4MMB, 4MMC, 4MMD, 4MME, 4MMF, 5JAE, 5JAF, 5JAG, 6NLE, 6XWM
PMIDs: 9537320
Pfam: PF00209

2.A.22.4.3  The methionine/alanine uptake porter, MetPS (Trotschel et al., 2008) (MetP is the transporter; MetS is an essential auxiliary subunit).
Example: MetPS of Corynebacterium glutamicum MetP (563aas; Q8NRL8) MetS (60aas; Q8NRL9) [Bacteria]
Substrates: methionine, alanine
Proteins: Q8NRL8 - Transporter - Corynebacterium glutamicum - 12 TMS; Q8NRL9 - Putative uncharacterized protein Cgl1029 (Putative secreted protein) - Corynebacterium glutamicum
PMIDs: 12948626
Pfam: PF00209

2.A.22.5.1  Hypothetical Na+-dependent permease
Example: MJ1319 of Methanococcus jannaschii [Archaea]
Substrates: sodium(1+)
Protein: MJ1319 (Q58715) - Uncharacterized sodium-dependent transporter MJ1319 - Methanocaldococcus jannaschii (strain ATCC 43067 / DSM 2661 / JAL-1 / JCM 10045 / NBRC 100440) (Methanococcus jannaschii) - 12 TMS - Cell membrane / Multi-pass membrane protein
PMIDs: 8688087
Pfam: PF00209

2.A.22.5.2  The 11 TMS Na+-dependent tyrosine transporter, Tyt1 (Quick et al., 2006)
Example: Tyt1 of Fusobacterium nucleatum (Q8RHM5) [Bacteria]
Substrates: sodium(1+), tyrosine
Protein: Q8RHM5 - Tyt1 - Fusobacterium nucleatum subsp. nucleatum - 11 TMS - Endoplasmic reticulum membrane / Multi-pass membrane protein
PMIDs: 11889109
Pfam: PF00209

2.A.22.5.3  Neurotransmitter:sodium symporter of 455 aas, MhsT. The x-ray structures of two occluded inward-facing states with bound Na+ ions and L-tryptophan have been solved (4US4; Malinauskaite et al. 2014). These structures provide insight into the cytoplasmic release of Na+. The switch from outward- to inward-oriented states is centered on the partial unwinding of transmembrane helix 5, facilitated by a conserved GlyX9Pro motif that opens an intracellular pathway for water to access the Na+2 site. Solvation through this TMS 5 pathway may facilitate Na+ release from the Na+2 site to the inward-open state (Malinauskaite et al. 2014). TMS5 plays a role in the binding and release of Na+ from the Na+2 site and in mediating conformational changes (Stolzenberg et al. 2017). MhsT of Bacillus halodurans is a transporter of hydrophobic amino acids and a homologue of the eukaryotic SLC6 family of Na+ -dependent symporters for amino acids, neurotransmitters, osmolytes, and creatine. A non-helical region in TMS 6 of hydrophobic amino acid transporter MhsT mediates substrate recognition (Focht et al. 2020).
Example: MhsT of Bacillus halodurans [Firmicutes]
Substrates: sodium(1+), neurotransmitter
Protein: Q9KDT3 - Transporter - Bacillus halodurans (strain ATCC BAA-125 / DSM 18197 / FERM 7344 / JCM 9153 / C-125) - 11 TMS
Structures: 4US3, 4US4

2.A.22.5.4  Uncharacterized protein of 427 aas and 12 TMSs.
Example: UP of Thermococcus profundus
Protein: WP_088857572.1 - hypothetical protein - Thermococcus profundus - 12 TMS

2.A.22.5.5  Na+-dependent hypotaurine transporter of 454 aas and 11 TMSs (Deutschbauer et al. 2011).
Example: Hypotaurine uptake porter of Shewanella oneidensis
Substrates: hypotaurine
Protein: Q8E9E5 - Sodium-dependent hypotaurine transporter - Shewanella oneidensis (strain MR-1) - 11 TMS

2.A.22.6.1  Na+/Amino acid transporter 1, SIT1/IMINO (SLC6A20). Transports imino acids such as proline (Km=0.2 mM), pipecolate, and N-methylated amino acids such as MeAIB and sarcosine (Na+-dependent, Cl--stimulated, pH-independent, voltage-dependent) (Li+, but not H+ can substitute for Na+) (Takanaga et al., 2005). It is a 2Na+/1Cl--proline cotransporter (Bröer et al., 2009). To identify new inhibitors of the proline transporter SIT1, its expression in Xenopus laevis oocytes was optimized. Trafficking of SIT1 was augmented by co-expression of angiotensin-converting enzyme 2 (ACE2) in oocytes, but there was no strict requirement for co-expression of ACE2. A pharmacophore-guided screen identified tiagabine as a potent non-competitive inhibitor of SIT1 (Bröer et al. 2024). The cryo-EM structure of ACE2-SIT1 bound with tiagabine was determined. The inhibitor binds close to the orthosteric proline binding site with its size extends into the cytosolic vestibule. This causes the transporter to adopt an inward-open conformation, in which the intracellular gate is blocked. This study provides the first structural insight into inhibition of SIT1 and generates tools for a better understanding of the ACE2-SIT1 complex (Bröer et al. 2024).
Example: SIT1 of Rattus norvegicus (Q64093) [Animals]
Substrates: chloride, lithium(1+), sodium(1+), sarcosine, alpha-amino acid, proline, pipecolic acid
Protein: Slc6a20 (Q64093) - Sodium- and chloride-dependent transporter XTRP3 - Rattus norvegicus (Rat) - 12 TMS - Apical cell membrane / Multi-pass membrane protein
PMIDs: 8001687, 15632147
Pfam: PF00209

2.A.22.6.2  Synaptic vesicle neutral amino acid:Na+ symporter NTT4/XT1/BOAT3 (SLC6A17) (catalyzes uptake of neurotransmitters into presynaptic vesicles (Zaia and Reimer, 2009).
Example: NTT4 of Rattus norvegicus (P31662) [Animals]
Substrates: sodium(1+)
Protein: Slc6a17 (P31662) - Sodium-dependent neutral amino acid transporter SLC6A17 - Rattus norvegicus (Rat) - 12 TMS - Membrane / Multi-pass membrane protein
PMIDs: 8093354, 8294906
Pfam: PF00209

2.A.22.6.3  B(O)AT1 or BOAT (SLC6A19; Hartnup's disease protein) is a kidney and intestinal apical membrane epithelial transporter for Na+-dependent, Cl--independent reabsorption of neutral amino acids. Many neutral L-amino acids bind with ~0.5 mM affinities; Leu is the preferred substrate, but all large, neutral, non-aromatic, L-amino acids bind to this transporter. Uptake of leucine is sodium-dependent. In contrast to other members of the neurotransmitter transporter family, this one does not appear to be chloride-dependent. Activity is enhanced by collectrin (Tmem27), a collecting duct transmembrane (1 TMS) glycoprotein (Q9HBJ8) (Danilczyk et al., 2006). The mouse orthologue is (Q9D687) (Broer et al., 2004; 2008) which is deficient due to mutation(s) in its structural gene, and it forms a complex with collectrin and the brush border carboxypeptidase angiotensin-converting enzyme 2 (ACE2; Q9BYF1). Mutations in Hartnup disorder protein, such as B0AT1(R240Q), decrease complex formation (Kraut and Sachs 2005) and lead to neutral aminoaciduria and in some cases pellagra-like symptoms (Kowalczuk et al., 2008; Singer et al. 2012). Collectrin is expressed at high levels in the simple embryonic kidney (the pronephros) of amphibians such as Xenopus (McCoy et al. 2008). ACE2 plays an important role in amino acid transport by acting as a binding partner of SLC6A19 in the intestine, regulating its trafficking, expression on the cell surface and catalytic activity (Kowalczuk et al. 2008, Camargo et al. 2009). ACE2 is also the cellular receptor for SARS-CoV and SARS-CoV-2 ( causitive agent of COVID-19). Yan et al. 2020 presented cryoEM structures of full-length human ACE2 in the presence of B0AT1 with or without the receptor binding domain (RBD) of the surface spike glycoprotein (S protein) of SARS-CoV-2, both at an overall resolution of 2.9 angstroms. The ACE2-B0AT1 complex is assembled as a dimer of heterodimers, with the collectrin-like domain of ACE2 mediating homodimerization. The RBD is recognized by the extracellular peptidase domain of ACE2 mainly through polar residues (Yan et al. 2020). SLC6A19 inhibition facilitates urinary neutral amino acid excretion and lowers the plasma phenylalanine concentration (Wobst et al. 2024).Structural dynamics of SLC6A19 in simple and complex lipid bilayers have been reported (Dehury et al. 2025).
Example: SLC6A19 of Homo sapiens [Animals]
Substrates: chloride, sodium(1+)
Proteins: SLC6A19 (Q695T7) - Sodium-dependent neutral amino acid transporter B(0)AT1 - Homo sapiens (Human) - 12 TMS - Membrane / Multi-pass membrane protein; Slc6a19 (Q9D687) - Sodium-dependent neutral amino acid transporter B(0)AT1 - Mus musculus (Mouse) - 12 TMS - Membrane / Multi-pass membrane protein; CLTRN (Q9HBJ8) - Collectrin - Homo sapiens (Human) - 1 TMS; ACE2 (Q9BYF1) - Angiotensin-converting enzyme 2 - Homo sapiens (Human) - 1 TMS - Cell membrane / Single-pass type I membrane protein
Structures: 6M17, 6M18, 6M1D, 1R42, 1R4L, 2AJF, 3D0G, 3D0H, 3D0I, 3KBH, 3SCI, 3SCJ, 3SCK, 3SCL, 6ACG, 6ACJ, 6ACK, 6CS2, 6LZG, 6M0J, 6VW1, 7A91, 7A94, 7A95, 7A96, 7A97
OMIM: 234500, 608893, 300631
PMIDs: 15286787, 15286788, 14702039, 11278314, 12975309, 15489334, 16330323, 15044460, 16141072, 15804236, 19033659
Pfam: PF00209

2.A.22.6.4  The neutral amino acid transporter, B0AT3 (Slc6a18); XT2 (55% identical to 2.A.22.6.3). The SLC6A18 transporter Is most likely a Na+-dependent glycine/urea antiporter responsible for urea secretion in the proximal straight tubule: The influence of this urea secretion on glomerular filtration ratehas been discussed (Bankir et al. 2024).
Example: SLC6A18 of Homo sapiens [Animals]
Substrates: alpha-amino acid zwitterion
Protein: SLC6A18 (Q96N87) - Inactive sodium-dependent neutral amino acid transporter B(0)AT3 - Homo sapiens (Human) - 12 TMS - Membrane / Multi-pass membrane protein
OMIM: 610300
PMIDs: 14702039, 15489334, 15286787, 16340170, 15372022, 19033659
Pfam: PF00209

2.A.22.6.5  solute carrier family 6, member 16
Example: SLC6A16 of Homo sapiens [Animals]
Protein: SLC6A16 (Q9GZN6) - Orphan sodium- and chloride-dependent neurotransmitter transporter NTT5 - Homo sapiens (Human) - 11 TMS - Membrane / Multi-pass membrane protein
PMIDs: 11112352, 11230166, 17924679, 21248752
Pfam: PF00209

2.A.22.6.6  Sodium-dependent vesicular neutral amino acid transporter SLC6A17 (Sodium-dependent neurotransmitter transporter NTT4/BOAT3) (Solute carrier family 6 member 17) (Hägglund et al. 2013).
Example: SLC6A17 of Homo sapiens [Animals]
Substrates: sodium(1+), neurotransmitter
Protein: SLC6A17 (Q9H1V8) - Sodium-dependent neutral amino acid transporter SLC6A17 - Homo sapiens (Human) - 12 TMS - Cytoplasmic vesicle / Multi-pass membrane protein
PMIDs: 14702039, 16710414, 15489334, 16125675
Pfam: PF00209

2.A.22.6.7  Sodium-dependent neutral amino acid transporter B(0)AT2 (Sodium--dependent neurotransmitter transporter NTT73) (Sodium-coupled branched-chain amino-acid transporter 1) (Solute carrier family 6 member 15; Slc6a15). It is mainly expressed in neurons and plays a role in depression and stress vulnerability (Santarelli et al. 2015). The mouse ortholog (acc # Q8BG16) is 91.5% identical. It exhibits preference for methionine and the branched-chain amino acids, leucine, valine and isoleucine. It also transport s low-affinity substrates such as alanine, phenylalanine, glutamine and pipecolic acid (Bröer et al. 2006), and it mediates the saturable, pH-sensitive and electrogenic cotransport of proline and sodium ions with a stoichiometry of 1:1, and may play a role as a transporter for neurotransmitter precursors into neurons. In contrast to other members of the neurotransmitter transporter family, it does not appear to be chloride-dependent. The structure of B0AT2 enabled the discovery of tiagabine as an inhibitor (Kukułowicz et al. 2024).
Example: SLC6A15 of Homo sapiens [Animals]
Substrates: sodium(1+)
Protein: SLC6A15 (Q9H2J7) - Sodium-dependent neutral amino acid transporter B(0)AT2 - Homo sapiens (Human) - 12 TMS - Membrane / Multi-pass membrane protein
PMIDs: 11112352, 14702039, 16541075, 15489334, 16226721, 18691976, 19413330, 21269460
Pfam: PF00209

2.A.22.6.8  Sodium- and chloride-dependent transporter XTRP3 (Sodium/amino-acid transporter 1) (Solute carrier family 6 member 20) (Transporter rB21A homologue)
Example: SLC6A20 of Homo sapiens [Animals]
Substrates: chloride, sodium(1+), alpha-amino acid
Protein: SLC6A20 (Q9NP91) - Sodium- and chloride-dependent transporter XTRP3 - Homo sapiens (Human) - 12 TMS - Apical cell membrane / Multi-pass membrane protein
PMIDs: 11352561, 15489334, 9932288, 15632147, 19033659
Pfam: PF00209

2.A.22.6.9  Sea bass amino acid uptake porter, SLC6A19 or B0AT1 of 634 aas. Levels depend on diet (Rimoldi et al. 2015).
Example: SLC6A19 of Dicentrarchus labrax (European seabass) (Morone labrax) [Animals]
Substrates: alpha-amino acid
Protein: R4N225 - Transporter - Dicentrarchus labrax (European seabass) - 12 TMS

2.A.22.6.10  Uncharacterized protein of 1608 aas and 12 TMSs in a 3 + 4 + 5 TMS arrangement with long hydrophilic extensions at the N- and C-termini.
Example: UP of Aedes albopictus (Asian tiger mosquito)
Protein: XP_019532136.1 - PREDICTED: uncharacterized protein LOC109403726 - Aedes albopictus - 12 TMS

2.A.22.6.11  Putative amino acid transporter, NSS1, of 1132 aas with 16 TMSs in a 3 (residues 460 - 530) + 13 TMSs (C-terminal) with a hydrophilic N-terminal 430 aas (Wunderlich 2022).
Example: NSS1 of Plasmodium falciparum
Protein: GEP1 (Q8I3V3) - Amino acid transporter, putative - Plasmodium falciparum (isolate 3D7) - 15 TMS

2.A.22.7.1  Amino acid/GABA uptake porter, NSS3, of 1439 aas and 16 TMSs with an N-terminal hydrophilic region (residues 1 - 480), + 3 TMSs (residues 481 - 590), + 10 TMSs (residues 720 - 1170) + 3 TMSs (residues 1290 - 1430) (Wunderlich 2022).
Example: NSS3 of Plasmodium falciparum
Substrates: amino acid, gamma-aminobutyric acid
Protein: PF3D7_1132500 (Q8II40) - Amino acid transporter, putative - Plasmodium falciparum (isolate 3D7) - 16 TMS - Membrane / Multi-pass membrane protein